# ETS2-SMARCA4-INI1 complex

Organism: Homo sapiens

## Subunits
Protein C-ets-2 (ETS2, UniProt P15036). Transcription factor activating transcription. Binds specifically the DNA GGAA/T core motif (Ets-binding site or EBS) in gene promoters and stimulates transcription.
Transcription activator BRG1 (SMARCA4, UniProt P51532), EC 3.6.4.-. Transcriptional coactivator cooperating with nuclear hormone receptors to potentiate transcriptional activation. Component of the CREST-BRG1 complex, a multiprotein complex that regulates promoter activation by orchestrating a calcium-dependent release of a repressor complex and a recruitment of an activator complex. In resting neurons, transcription of the c-FOS promoter is inhibited by BRG1-dependent recruitment of a phospho-RB1-HDAC repressor complex. Upon calcium influx, RB1 is dephosphorylated by calcineurin, which leads to release of the repressor complex. At the same time, there is increased recruitment of CREBBP to the promoter by a CREST-dependent mechanism, which leads to transcriptional activation. The CREST-BRG1 complex also binds to the NR2B promoter, and activity-dependent induction of NR2B expression involves a release of HDAC1 and recruitment of CREBBP. Belongs to the neural progenitors-specific chromatin remodeling complex (npBAF complex) and the neuron-specific chromatin remodeling complex (nBAF complex). During neural development a switch from a stem/progenitor to a post-mitotic chromatin remodeling mechanism occurs as neurons exit the cell cycle and become committed to their adult state. The transition from proliferating neural stem/progenitor cells to post-mitotic neurons requires a switch in subunit composition of the npBAF and nBAF complexes. As neural progenitors exit mitosis and differentiate into neurons, npBAF complexes which contain ACTL6A/BAF53A and PHF10/BAF45A, are exchanged for homologous alternative ACTL6B/BAF53B and DPF1/BAF45B or DPF3/BAF45C subunits in neuron-specific complexes (nBAF). The npBAF complex is essential for the self-renewal/proliferative capacity of the multipotent neural stem cells. The nBAF complex along with CREST plays a role regulating the activity of genes essential for dendrite growth. SMARCA4/BAF190A may promote neural stem cell self-renewal/proliferation by enhancing Notch-dependent proliferative signals, while concurrently making the neural stem cell insensitive to SHH-dependent differentiating cues (By similarity). Acts as a corepressor of ZEB1 to regulate E-cadherin transcription and is required for induction of epithelial-mesenchymal transition (EMT) by ZEB1.
SWI/SNF-related matrix-associated actin-dependent regulator of chromatin subfamily B member 1 (SMARCB1, UniProt Q12824). Core component of the BAF (hSWI/SNF) complex. This ATP-dependent chromatin-remodeling complex plays important roles in cell proliferation and differentiation, in cellular antiviral activities and inhibition of tumor formation. The BAF complex is able to create a stable, altered form of chromatin that constrains fewer negative supercoils than normal. This change in supercoiling would be due to the conversion of up to one-half of the nucleosomes on polynucleosomal arrays into asymmetric structures, termed altosomes, each composed of 2 histones octamers. Stimulates in vitro the remodeling activity of SMARCA4/BRG1/BAF190A. Involved in activation of CSF1 promoter. Belongs to the neural progenitors-specific chromatin remodeling complex (npBAF complex) and the neuron-specific chromatin remodeling complex (nBAF complex). During neural development a switch from a stem/progenitor to a post-mitotic chromatin remodeling mechanism occurs as neurons exit the cell cycle and become committed to their adult state. The transition from proliferating neural stem/progenitor cells to post-mitotic neurons requires a switch in subunit composition of the npBAF and nBAF complexes. As neural progenitors exit mitosis and differentiate into neurons, npBAF complexes which contain ACTL6A/BAF53A and PHF10/BAF45A, are exchanged for homologous alternative ACTL6B/BAF53B and DPF1/BAF45B or DPF3/BAF45C subunits in neuron-specific complexes (nBAF). The npBAF complex is essential for the self-renewal/proliferative capacity of the multipotent neural stem cells. The nBAF complex along with CREST plays a role regulating the activity of genes essential for dendrite growth (By similarity). Plays a key role in cell-cycle control and causes cell cycle arrest in G0/G1.